Pathway figure: Autophagy as an anti-inflammatory process
Paper: Selective Autophagy and Xenophagy in Infection and Disease. Vartika Sharma, et al. Front Cell Dev Biol. 2018;6:147. PMC6243101, FIGURE 1
Candidate Homo sapiens genes, from OCR of the figure and alias matching: MTOR, IL1B, IL18

Caption: Autophagy as an anti-inflammatory process. Activation of macrophages upon IFNγ and LPS treatment results in classically activated macrophages, which are more phagocytic, microbicidal and inflammatory in nature. During classical activation, autophagy is inhibited in a NO-dependent manner. This coincides with mitochondrial depolarization and accumulation of such depolarized mitochondria due to lack of mitophagy (since the core machinery for autophagy and mitophagy are same). Depolarized mitochondria are source of heightened reactive oxygen intermediates (ROIs) in the activated macrophages and also activates NLRP3 mediated inflammasome pathway and secretion of cytokines like IL1β and IL18. Inhibition of autophagy occurs in mToR/Akt dependent manner and inhibition of Akt signaling can alleviate the autophagy levels and control mitochondrial depolarization by directing damaged mitochondria toward mitophagy. Together, inhibition of autophagy in these cells helps achieve the pro-inflammatory phenotype, establishing the anti-inflammatory function of autophagy. Similar events also occur when macrophages are exposed to hypoxia, with the exception of NO production, which does not occur under hypoxia.
